MNXR94802: 2 hexaprenyl 6 methoxy 1 4 benzoquinone methyltransferase mitochondrial

Reaction: S-adenosyl-L-homocysteine + 2 hexaprenyl 3 methyl 6 methoxy 1 4 benzoquinone = S-adenosyl-L-methionine + 2 Hexaprenyl 6 methoxy 1 4 benzoquinone
Not balanced or not checked.

The same reaction in each source database:
- BiGG 2HPMBQMTm (2 hexaprenyl 6 methoxy 1 4 benzoquinone methyltransferase mitochondrial): 2 hexaprenyl 3 methyl 6 methoxy 1 4 benzoquinone C38H56O3 + S-Adenosyl-L-homocysteine + H+ = 2 Hexaprenyl 6 methoxy 1 4 benzoquinone C37H54O3 + S-Adenosyl-L-methionine
